MNXR163235: Formation of Ursodeoxycholyl Coa

Reaction: diphosphate + ursodeoxycholoyl-CoA + AMP = ATP + CoA + ursodeoxycholate
Mass and charge balanced.
Compounds:
- diphosphate (MNXM11; chebi:33019), HO7P2, charge -3, SMILES [H]OP(=O)([O-])OP(=O)([O-])[O-]
- ursodeoxycholoyl-CoA (MNXM722419; chebi:137679), C45H70N7O19P3S, charge -4, SMILES C[C@H](CCC(=O)SCCNC(=O)CCNC(=O)[C@H](O)C(C)(C)COP(=O)([O-])OP(=O)([O-])OC[C@H]1O[C@@H](N2C=NC3=C2N=CN=C3N)[C@H](O)[C@@H]1OP(=O)([O-])[O-])[C@H]1CC[C@H]2[C@@H]3[C@@H](O)C[C@@H]4C[C@H](O)CC[C@]4(C)[C@H]3CC[C@]12C
- AMP (MNXM728294; chebi:456215), C10H12N5O7P, charge -2, SMILES NC1=NC=NC2=C1N=CN2[C@@H]1O[C@H](COP(=O)([O-])[O-])[C@@H](O)[C@H]1O
- ATP (MNXM3; chebi:30616), C10H12N5O13P3, charge -4, SMILES NC1=NC=NC2=C1N=CN2[C@@H]1O[C@H](COP(=O)([O-])OP(=O)([O-])OP(=O)([O-])[O-])[C@@H](O)[C@H]1O
- CoA (MNXM727276; chebi:57287), C21H32N7O16P3S, charge -4, SMILES CC(C)(COP(=O)([O-])OP(=O)([O-])OC[C@H]1O[C@@H](N2C=NC3=C2N=CN=C3N)[C@H](O)[C@@H]1OP(=O)([O-])[O-])[C@@H](O)C(=O)NCCC(=O)NCCS
- ursodeoxycholate (MNXM728837; chebi:78604), C24H39O4, charge -1, SMILES C[C@H](CCC(=O)[O-])[C@H]1CC[C@H]2[C@@H]3[C@@H](O)C[C@@H]4C[C@H](O)CC[C@]4(C)[C@H]3CC[C@]12C
EC numbers: 6.2.1.7 (cholate--CoA ligase)

The same reaction in each source database:
- BiGG URSCHOLCOAc (Formation of Ursodeoxycholyl Coa): AMP C10H12N5O7P + Diphosphate + Ursodeoxycholyl Coenzyme A = ATP C10H12N5O13P3 + Coenzyme A + Ursodeoxycholate
- MetaCyc RXN-21342: ATP + ursodeoxycholate + coenzyme A => AMP + diphosphate + ursodeoxycholoyl-CoA
- VMH BICoAL3: ATP + Coenzyme A + Ursodiol => Diphosphate + AMP + Ursodeoxycholoyl-CoA
- VMH URSCHOLCOAc: ATP + Coenzyme A + Ursodiol => AMP + Diphosphate + Ursodeoxycholyl Coenzyme A
